Disease: Pulmonary alveolar proteinosis
KEGG disease H00217
Category: Respiratory system disease

Pulmonary alveolar proteinosis (PAP) is a rare but potentially treatable disease, characterized by impaired surfactant metabolism that leads to accumulation in the alveoli of proteinaceous material rich in surfactant protein and its component. PAP is classified into 2 main types, congenital and acquired. The acquired form is subdivided into the autoimmune form and the secondary form. The vast majority of PAP occurs as an autoimmune PAP. In autoimmune PAP, patients generate antibodies against the granulocyte macrophage colony stimulating factor (GM-CSF) protein. Whole-lung lavage is the most widely accepted therapy for symptomatic PAP. Recent data suggest that exogenous GM-CSF therapy has potential in the treatment of autoimmune PAP. Congenital PAP is also known as pulmonary surfactant metabolism dysfunction (SMDP).

## Subgroups
* Congenital pulmonary alveolar proteinosis

## Classification
* Human diseases in ICD-11 classification > 12 Diseases of the respiratory system > Respiratory diseases principally affecting the lung interstitium > CB04  Primary interstitial lung diseases specific to infancy or childhood

## Cross-references
* ICD-11: CB04.31
* MeSH: D011649

## References
* Hamvas A et al. Genetic disorders of surfactant proteins. Neonatology 91:311-7 (2007) doi:10.1159/000101347
* Whitsett JA. Genetic disorders of surfactant homeostasis. Paediatr Respir Rev 7 Suppl 1:S240-2 (2006) doi:10.1016/j.prrv.2006.04.191
* Nogee LM. Genetic mechanisms of surfactant deficiency. Biol Neonate 85:314-8 (2004) doi:10.1159/000078171
* Khan A and Agarwal R. Pulmonary alveolar proteinosis. Respir Care 56:1016-28 (2011) doi:10.4187/respcare.01125
* Tanaka T et al. Adult-onset hereditary pulmonary alveolar proteinosis caused by a single-base deletion in CSF2RB. J Med Genet 48:205-9 (2011) doi:10.1136/jmg.2010.082586
